Causal activity model. Organism: Saccharomyces cerevisiae S288C.

1. ATPase inhibitor activity, enabled by IST1 [mutant phenotype: PMID 36125415]
   input: CDC48 [PMID 36125415]
   occurs in: endosome [PMID 36125415]
   part of: endocytic recycling [PMID 36125415]

Gene products: CDC48, IST1

Model: enabled by IST1 Scer